A logical model

- anti_apoptotic [cytosol]: symbol S_83; initial 0; levels 0-1. Counteraction of apoptosis [1].
- dum_il6rc_p_or_grb2_vav [cytosol]: symbol S_84; initial 0; levels 0-1. Dummy Species [1].
- vav [cytosol]: symbol S_85; initial 0; levels 0-1. Proto-oncogene vav UniProt ID: P15498
- irs1_ps [cytosol]: symbol S_86; initial 0; levels 0-1. Insulin receptor substrate 1

Logical rules
- gsk3 [cytosol]: level 1 if not (S_37 = 1) or not (S_37 = 1); otherwise 0
   inputs: akt [cytosol] (inhibits)
   Akt inhibits gsk3 [1].
- pro_proliferative [cytosol]: level 1 if S_69 = 1 or S_64 = 1 or S_51 = 1 or S_9 = 1 or not (S_54 = 1 or S_9 = 1 or S_51 = 1 or S_80 = 1 or S_69 = 1 or S_64 = 1); otherwise 0
   inputs: fkhr [cytosol] (inhibits), stat3_ta [cytosol] (activates), p70s6k [cytosol] (activates), cebpb [cytosol] (inhibits), erk12 [cytosol] (activates), camk24 [cytosol] (activates)
   CAMK24, ERK12, p70s6k, and stat3_ta are all positive regulators of pro_proliferative and each are individually sufficient to activate pro_proliferative. FKHR and CEBPB are both negative regulators of pro_proliferative. CEBPB is not dominant over any activators, while FKHR are dominant over all positive regulators [1].
- socs3 [cytosol]: level 1 if S_27 = 1 or S_48 = 1 or S_9 = 1 or S_69 = 1; otherwise 0
   inputs: nfkb [extracellular] (activates), stat3_ta [cytosol] (activates), p38 [cytosol] (activates), erk12 [cytosol] (activates)
   ERK12, NFKB, p38, and stat3_ta are all positive regulators of SOCS3 and each are efficient to activate SOCS3 [1].
- mtorc1 [cytosol]: level 1 if S_24 = 1; otherwise 0
   inputs: mtor [extracellular] (activates)
   mTOR activates mtorc1 [1].
- shp2 [cytosol]: level 1 if S_23 = 1 and S_82 = 1 and not (S_45 = 1 or S_6 = 1 or S_3 = 1); otherwise 0
   inputs: ros [extracellular] (inhibits), socs3 [cytosol] (inhibits), il6rc_p [cytosol] (activates), jak1 [cytosol] (activates), sirp1a [extracellular] (inhibits)
   IL6rc_p and jak1 are both required for activation of SHP2. SOCS3 is a negative regulator of SHP2 and is dominant over the positive regulators [1].
- stat3_ta [cytosol]: level 1 if S_68 = 1 and S_50 = 1 and not (S_8 = 1 or S_57 = 1); otherwise 0
   inputs: pias3 [extracellular] (inhibits), slim [extracellular] (inhibits), dum_mtorc1_or_pkcd_stat3_ta [cytosol] (activates), stat3_py [cytosol] (activates)
   Stat3_ta is activated by the joint activity of dum_mtorc1_or_pkcd_stat3_ta and stat3_py. Pias3 and slim are each negative regulators of stat3_ta and are both dominant over the activators [1].
- cebpd [cytosol]: level 1 if S_9 = 1; otherwise 0
   inputs: stat3_ta [cytosol] (activates)
   Stat3_ta activates cebpd [1].
- tdum_shp2_stat3_py [cytosol]: level 1 if S_7 = 1 or S_21 = 1; otherwise 0
   inputs: shp2_a [cytosol] (activates), shp2 [cytosol] (activates)
   Shp2 and shp2_a can each independently activate tdum_shp2_stat3_py [1].
- pip3 [cytosol]: level 1 if S_53 = 1 and not (S_22 = 1); otherwise 0
   inputs: pten [extracellular] (inhibits), pi3k [cytosol] (activates)
   PI3K activates PIP3, while PTEN inhibits PIP3 and is dominant over PI3K [1].
- tdum_shp2_stat1_py [cytosol]: level 1 if S_7 = 1 or S_21 = 1; otherwise 0
   inputs: shp2 [cytosol] (activates), shp2_a [cytosol] (activates)
   Shp2 or shp2_a can each individually activate tdum_shp2_stat1_py [1].
- grb2_sos [cytosol]: level 1 if S_7 = 1 or S_23 = 1; otherwise 0
   inputs: shp2 [cytosol] (activates), il6rc_p [cytosol] (activates)
   SHP2 and il6rc_p can each independently activate grb2_sos [1].
- stat1_ta [cytosol]: level 1 if S_73 = 1 and S_55 = 1 and not (S_8 = 1 or S_13 = 1); otherwise 0
   inputs: slim [extracellular] (inhibits), dum_pkcd_camk24_stat1_ta [cytosol] (activates), stat1_py [cytosol] (activates), pias1 [extracellular] (inhibits)
   Dum_pkcd_camk24_stat1_ta and stat1_py are both required for activation of stat1_ta. PIAS1 and SLIM are both inhibitors of stat1_ta both are dominant over the activators [1].
- plcg [cytosol]: level 1 if S_39 = 1; otherwise 0
   inputs: gab1_mem_p [cytosol] (activates)
   Gab1_mem_p activates PLCg [1].
- tdum_shp2_il6rc_p [cytosol]: level 1 if S_7 = 1 or S_21 = 1; otherwise 0
   inputs: shp2_a [cytosol] (activates), shp2 [cytosol] (activates)
   Shp2 or shp2_a can each individually activate tdum_shp2_il6rc_p [1] .
- mk2 [cytosol]: level 1 if S_27 = 1; otherwise 0
   inputs: p38 [cytosol] (activates)
   Mk2 is activated by p38 [1].
- shp2_a [cytosol]: level 1 if S_39 = 1 and S_7 = 1 and not (S_45 = 1 or S_6 = 1); otherwise 0
   inputs: ros [extracellular] (inhibits), shp2 [cytosol] (activates), gab1_mem_p [cytosol] (activates), sirp1a [extracellular] (inhibits)
   Gab1_mem_p and shp2 are both required to activate shp2_a. ROS and sirp1a are both negative regulators and are both dominant over the positive regulators [1].
- il6rc_p [cytosol]: level 1 if S_30 = 1 and S_82 = 1 and not (S_7 = 1 or S_21 = 1); otherwise 0
   inputs: shp2 [cytosol] (inhibits), shp2_a [cytosol] (inhibits), jak1 [cytosol] (activates), il6rc [cytosol] (activates)
   IL6rc and jak1 are both required to activate il6rc_p. Shp2 and shp2_a are both inhibitors of il6rc_p and are both dominant over the activators [1].
- var_app [cytosol]: level 1 if S_80 = 1 or S_10 = 1; otherwise 0
   inputs: cebpd [cytosol] (activates), cebpb [cytosol] (activates)
   CEBPB or CEBPD can each independently activate var_app [1].
- ca [cytosol]: level 1 if S_35 = 1; otherwise 0
   inputs: ip3 [cytosol] (activates)
   IP3 activates Ca [1].
- p38 [cytosol]: level 1 if S_44 = 1; otherwise 0
   inputs: mek6 [cytosol] (activates)
   MEK6 activates p38 [1].
- cfos [cytosol]: level 1 if S_9 = 1; otherwise 0
   inputs: stat3_ta [cytosol] (activates)
   STAT3 activates cFos [1].
- il6rc [cytosol]: level 1 if S_5 = 1 and S_32 = 1; otherwise 0
   inputs: dum_gp80_a_il6rc [cytosol] (activates), gp130m [extracellular] (activates)
   Gp130m and dum_gp80_a_il6rc are both required for activation of il6rc [1].
- cam_ca [cytosol]: level 1 if S_26 = 1; otherwise 0
   inputs: ca [cytosol] (activates)
   Ca activates cam_ca [1].
- dum_gp80_a_il6rc [cytosol]: level 1 if S_34 = 1 or S_63 = 1; otherwise 0
   inputs: gp80s_a [cytosol] (activates), gp80m_a [cytosol] (activates)
   Gp80m_a or gp80s_a can each independently activate dum_gp80_a_il6rc [1].
- irs1_py [cytosol]: level 1 if not (S_21 = 1 or S_86 = 1 or S_7 = 1) or not (S_7 = 1 or S_21 = 1 or S_86 = 1); otherwise 0
   inputs: shp2 [cytosol] (inhibits), shp2_a [cytosol] (inhibits), irs1_ps [cytosol] (inhibits)
   IRS1_py is negatively inhibited by irs1_ps, shp2, and shp2_a. Each negative inhibitor is sufficient to deactivate irs1_py [1].
- gp80m_a [cytosol]: level 1 if S_36 = 1; otherwise 0
   inputs: il6 [extracellular] (activates)
   IL-6 is necessary to activate gp80m_a [1].
- ip3 [cytosol]: level 1 if S_18 = 1; otherwise 0
   inputs: plcg [cytosol] (activates)
   PLCg activates IP3 [1].
- akt [cytosol]: level 1 if S_28 = 1 and S_12 = 1 and S_71 = 1 and not (S_58 = 1 or S_56 = 1); otherwise 0
   inputs: pip3 [cytosol] (activates), phlpp [extracellular] (inhibits), pdk1 [extracellular] (activates), mtorc2 [cytosol] (activates), ship [extracellular] (inhibits)
   PDK1, mTORC2 and PIP3 are all required to activate Akt. PHLPP and SHIP are both inhibitors of Akt and are dominant over the activators [1].
- dum_cebp_saa [cytosol]: level 1 if S_10 = 1 or S_80 = 1; otherwise 0
   inputs: cebpd [cytosol] (activates), cebpb [cytosol] (activates)
   Cebpb and Cepbd can each activate dum_cebp_saa [1].
- gab1_mem_p [cytosol]: level 1 if S_41 = 1 and S_62 = 1; otherwise 0
   inputs: dum_gab1_kin_or_jak1_gab1_mem_p [cytosol] (activates), gab1_mem [cytosol] (activates)
   Gab1_mem_p is activated by the joint activity of gab1_mem and dum_gab1_kin_or_jak1_gab1_mem_p [1].
- ras [cytosol]: level 1 if S_15 = 1 and not (S_75 = 1); otherwise 0
   inputs: ras_gap [cytosol] (inhibits), grb2_sos [cytosol] (activates)
   Grb2_sos activates Ras, while ras_gap inhibits Ras and is dominant over grb2_sos [1].
- gab1_mem [cytosol]: level 1 if S_15 = 1 or S_69 = 1 and S_12 = 1; otherwise 0
   inputs: grb2_sos [cytosol] (activates), pip3 [cytosol] (activates), erk12 [cytosol] (activates)
   Gab1_mem can be activated by the joint activity of erk12 and pip3. Alternately, Gab1_mem can be activated by grb2_sos [1].
- crp [cytosol]: level 1 if S_29 = 1 and S_9 = 1 and not (S_48 = 1); otherwise 0
   inputs: cfos [cytosol] (activates), stat3_ta [cytosol] (activates), nfkb [extracellular] (inhibits)
   link to IL-1: the transcriptional complex formation of cFOS:STAT3:HNF-1a (hepatocyte nuclear factor 1a) synergistically induces CRP gene expression in response to IL-(1+6) stimulation, whereas NF-?
- gp130s [cytosol]: level 1 if not (S_20 = 1 or S_64 = 1) or not (S_20 = 1 or S_64 = 1); otherwise 0
   inputs: mk2 [cytosol] (inhibits), camk24 [cytosol] (inhibits)
   MK2 and camk24 are both inhibitors of gp130s [1].
- mek6 [cytosol]: level 1 if S_23 = 1; otherwise 0
   inputs: il6rc_p [cytosol] (activates)
   IL-6rc_p activated mek6 [1].
- rac1 [cytosol]: level 1 if S_85 = 1; otherwise 0
   inputs: vav [cytosol] (activates)
   Vav activates Rac1 [1].
- ir [cytosol]: level 1 if not (S_65 = 1 or S_3 = 1) or not (S_65 = 1 or S_3 = 1); otherwise 0
   inputs: socs1 [cytosol] (inhibits), socs3 [cytosol] (inhibits)
   SOCS1 and SOCS3 are both negative regulators of IR [1].
- cmyc [cytosol]: level 1 if S_9 = 1; otherwise 0
   inputs: stat3_ta [cytosol] (activates)
   STAT3 activates cMYC [1].
- stat3_py [cytosol]: level 1 if S_23 = 1 and S_82 = 1 and not (S_7 = 1 or S_17 = 1 or S_21 = 1); otherwise 0
   inputs: shp2 [cytosol] (inhibits), shp2_a [cytosol] (inhibits), il6rc_p [cytosol] (activates), jak1 [cytosol] (activates), cyt_ptpe [extracellular] (inhibits)
   IL6rc_p and JAK1 are both required to activate stat3_py. Cyt_ptpe, SHP2, and SHP2_a are all inhibitors of stat3_py and are dominant over the activators [1].
- p70s6k [cytosol]: level 1 if S_4 = 1 or S_37 = 1 or S_69 = 1; otherwise 0
   inputs: akt [cytosol] (activates), erk12 [cytosol] (activates), mtorc1 [cytosol] (activates)
   Akt, ERK12 and mtorc1 are all activators of p70s6k and are each sufficient for activation [1].
- junb [cytosol]: level 1 if S_9 = 1; otherwise 0
   inputs: stat3_ta [cytosol] (activates)
   Stat3_ta is an activator of junb [1].
- pi3k [cytosol]: level 1 if S_40 = 1 or S_39 = 1 and not (S_21 = 1); otherwise 0
   inputs: shp2_a [cytosol] (activates), gab1_mem_p [cytosol] (activates), ras [cytosol] (activates)
   Ras can activate PI3K. Alternately, Gab1_mem_p can activate PI3K when SHP2_a is inactive [1].
- fkhr [cytosol]: level 1 if not (S_37 = 1) or not (S_37 = 1); otherwise 0
   inputs: akt [cytosol] (inhibits)
   Akt negatively regulates fkhr [1].
- stat1_py [cytosol]: level 1 if S_23 = 1 and S_82 = 1 and not (S_21 = 1 or S_7 = 1 or S_17 = 1); otherwise 0
   inputs: shp2_a [cytosol] (inhibits), shp2 [cytosol] (inhibits), il6rc_p [cytosol] (activates), jak1 [cytosol] (activates), cyt_ptpe [extracellular] (inhibits)
   IL6rc_p and Jak1 are both required to activate stat1_py. SHP2, SHP2_a, and cyt_ptpe are all inhibitors of stat1_py and are dominant over the activators [1].
- mekk1 [cytosol]: level 1 if S_46 = 1; otherwise 0
   inputs: rac1 [cytosol] (activates)
   Rac1 activates Mekk1 [1].
- pkcd [cytosol]: level 1 if S_77 = 1; otherwise 0
   inputs: mek4 [cytosol] (activates)
   MEK4 activates PCKD [1].
- saa [cytosol]: level 1 if S_38 = 1 and S_9 = 1 and S_48 = 1; otherwise 0
   inputs: dum_cebp_saa [cytosol] (activates), stat3_ta [cytosol] (activates), nfkb [extracellular] (activates)
   Nfkb, dum_cebp_saa, and stat3_ta are all required for saa activation [1].
- dum_gab1_kin_or_jak1_gab1_mem_p [cytosol]: level 1 if S_78 = 1 or S_82 = 1; otherwise 0
   inputs: jak1 [cytosol] (activates), gab1_kin [extracellular] (activates)
   Gab1_kin or jak1 can each independently activate dum_gab1_kin_or_jak1_gab1_mem_p [1].
- gp80s_a [cytosol]: level 1 if S_36 = 1 and not (S_43 = 1); otherwise 0
   inputs: il6 [extracellular] (activates), gp130s [cytosol] (inhibits)
   IL6 activates gp80s_a. Gp130s is a negative regulator of gp80s_a and is dominant over IL6 [1].
- camk24 [cytosol]: level 1 if S_31 = 1; otherwise 0
   inputs: cam_ca [cytosol] (activates)
   Cam_ca activates camk24 [1].
- socs1 [cytosol]: level 1 if S_9 = 1; otherwise 0
   inputs: stat3_ta [cytosol] (activates)
   Stat3_ta activates SOCS1 [1].
- mek1 [cytosol]: level 1 if S_67 = 1; otherwise 0
   inputs: raf1 [cytosol] (activates)
   Raf1 is activates MEK1 [1].
- raf1 [cytosol]: level 1 if S_40 = 1; otherwise 0
   inputs: ras [cytosol] (activates)
   Ras activates Raf1 [1].
- dum_mtorc1_or_pkcd_stat3_ta [cytosol]: level 1 if S_60 = 1 or S_4 = 1; otherwise 0
   inputs: pkcd [cytosol] (activates), mtorc1 [cytosol] (activates)
   Mtorc1 or pkcd can each independently activate dum_mtorc1_or_pkcd_stat3_ta [1].
- erk12 [cytosol]: level 1 if S_66 = 1; otherwise 0
   inputs: mek1 [cytosol] (activates)
   Mek1 activates erk12 [1].
- tdum_socs1_vav [cytosol]: level 1 if S_65 = 1; otherwise 0
   inputs: socs1 [cytosol] (activates)
   Socs1 activates tdum_socs1_vav [1].
- mtorc2 [cytosol]: level 1 if S_24 = 1; otherwise 0
   inputs: mtor [extracellular] (activates)
   mTOR activates mtorc2 [1].
- a2m_gfbg [cytosol]: level 1 if S_9 = 1 and not (S_48 = 1); otherwise 0
   inputs: stat3_ta [cytosol] (activates), nfkb [extracellular] (inhibits)
   Stat3_ta activates a2m_gfbg, while nfkb deactivates s2m_gfbg and is dominant over Stat3_ta [1].
- dum_pkcd_camk24_stat1_ta [cytosol]: level 1 if S_64 = 1 or S_60 = 1; otherwise 0
   inputs: pkcd [cytosol] (activates), camk24 [cytosol] (activates)
   Camk24 or pkcd can each independently activate dum_pkcd_camk24_stat1_ta [1].
- pro_hgf [cytosol]: level 1 if S_80 = 1 or S_10 = 1; otherwise 0
   inputs: cebpd [cytosol] (activates), cebpb [cytosol] (activates)
   CEBPB or CEBPD can each activate pro_hgf [1].
- ras_gap [cytosol]: level 1 if S_39 = 1 and not (S_21 = 1); otherwise 0
   inputs: shp2_a [cytosol] (inhibits), gab1_mem_p [cytosol] (activates)
   Ras_gap is activated by gab1_mem_p and deactivated by shp2_a [1].
- bad [cytosol]: level 1 if not (S_37 = 1) or not (S_37 = 1); otherwise 0
   inputs: akt [cytosol] (inhibits)
   Akt inhibits BAD [1].
- mek4 [cytosol]: level 1 if S_59 = 1; otherwise 0
   inputs: mekk1 [cytosol] (activates)
   Mekk1 activates mek4 [1].
- casp9 [cytosol]: level 1 if not (S_37 = 1) or not (S_37 = 1); otherwise 0
   inputs: akt [cytosol] (inhibits)
   Akt is a negative regulator of CASP9 [1].
- cebpb [cytosol]: level 1 if S_9 = 1 or S_27 = 1; otherwise 0
   inputs: stat3_ta [cytosol] (activates), p38 [cytosol] (activates)
   P38 or Stat3_ta can each independently activate cebpb [1].
- tdum_socs3_shp2 [cytosol]: level 1 if S_3 = 1; otherwise 0
   inputs: socs3 [cytosol] (activates)
   SOCS3 activates tdum_socs3_shp2 [1].
- jak1 [cytosol]: level 1 if not (S_7 = 1 or S_3 = 1 or S_65 = 1 or S_21 = 1) or not (S_7 = 1 or S_65 = 1 or S_21 = 1 or S_3 = 1); otherwise 0
   inputs: shp2 [cytosol] (inhibits), socs1 [cytosol] (inhibits), shp2_a [cytosol] (inhibits), socs3 [cytosol] (inhibits)
   SH2, SH2_a, SOCS1 and SOCS3 are all negative regulators of JAK1 [1].
- anti_apoptotic [cytosol]: level 1 if S_9 = 1 and not (S_79 = 1 or S_76 = 1 or S_1 = 1); otherwise 0
   inputs: gsk3 [cytosol] (inhibits), casp9 [cytosol] (inhibits), stat3_ta [cytosol] (activates), bad [cytosol] (inhibits)
   STAT3_ta activates anti_apoptotic. Bad, Casp9, and gsk3 are all negative regulators of anti_apoptotic and are dominant over the activators [1].
- dum_il6rc_p_or_grb2_vav [cytosol]: level 1 if S_15 = 1 or S_23 = 1; otherwise 0
   inputs: grb2_sos [cytosol] (activates), il6rc_p [cytosol] (activates)
   Grb2_sos or il6rc_p can each activate grb2_sos [1].
- vav [cytosol]: level 1 if S_84 = 1 and not (S_65 = 1); otherwise 0
   inputs: socs1 [cytosol] (inhibits), dum_il6rc_p_or_grb2_vav [cytosol] (activates)
   Dum_il6rc_p_or_grb2_vav is activated by vav and inhibited by SOCS1 [1].
- irs1_ps [cytosol]: level 1 if S_60 = 1 or S_69 = 1; otherwise 0
   inputs: pkcd [cytosol] (activates), erk12 [cytosol] (activates)
   ERK12 and pckd can each independently activate irs1_ps [1].

This is IL-6 Signalling (SBML model, repository soli/trap-spaces-as-siphons).

Publication: PMID 21968890

The pro-inflammatory cytokines interleukin 1 (IL-1) and 6 (IL-6) are crucially involved in the regulation of a multitude of physiological processes, in particular coordinating the immune response upon bacterial infection and tissue injury. Both interleukins induce complex signalling cascades and trigger the production of mitogenic, pro-proliferative, anti-apoptotic, chemotactic, and pro-angiogenic factors thereby affecting the delicate balance between regenerationvs. invasive growth, tumourigenesis and metastasis. Moreover, several links to insulin resistance have been found within their associated signalling networks. Focusing on this from a systems biology perspective, we introduce comprehensive large-scale network models of IL-1 and IL-6 signalling which are based on a logical modelling approach and reflect the current biological knowledge. Theoretical network analysis enabled us to uncover general topological features and to make testable predictions on the stimulus-response behaviour of the networks. In this context, non-intuitive network-wide species dependencies as well as structures of regulatory feedback and feed-forward mechanisms could be characterised. By integrating high-throughput phosphoproteomic data from primary human hepatocytes we optimised the model structures to obtain models with high prediction accuracy for hepatocytes. Our model-based data analysis, for instance, suggested model modifications regarding (i) Akt contribution to IL-1-stimulated p38 MAPK activation and (ii) insignificant p38 MAPK activation in response to IL-6. In light of the presented results and in conjunction with the detailed model documentations, both models hold great potential for theoretical studies and practical applications. (part 3 of 3)